NnrR regulon
Bradyrhizobium sp. BTAi1, RegPrecise 3

Biological process: Denitrification
Effector: Nitric oxide
Regulator family: CRP
Regulator locus tag: BBta_6822
Regulog: NnrR - Rhizobiales
Regulator type: Transcription factor
Regulation mode: activator
Size: 21 genes in 10 operons
Method: comparative genomics reconstruction; positions are relative to the first gene's start codon

Regulated operons:
Operon BBta_2085
  Site: CTTTGTCGCCGCACAAAC at -67 (score 4.8)
  BBta_2085: bsl3211; hypothetical protein
Operon nirK-nirV
  Site: GCTTGTTGCAGCACAAAC at -83 (score 4.3)
  nirK (BBta_6826): Copper-containing nitrite reductase (EC 1.7.2.1)
  nirV (BBta_6827): Nitrite reductase accessory protein NirV
Operon nnrS
  Site: GTTTGTGCTGGCACAACC at -100 (score 4.9)
  nnrS (BBta_6821): NnrS protein involved in response to NO
Operon norE-norF
  Site: GTTTGTGCGGCGACAAAG at -68 (score 4.8)
  norE (BBta_2086): Nitric oxide reductase activation protein NorE
  norF (BBta_2087): Nitric oxide reductase activation protein NorF
Operon nnrR
  Site: GGTTGTGCCAGCACAAAC at -86 (score 4.9)
  nnrR (BBta_6822): Nitric oxide-responding transcriptional regulator NnrR, Crp family
Operon PF02915
  Site: CGTTGCGCTGGATCAAAC at -103 (score 4.8)
  PF02915 (BBta_6006): Rubrerythrin
Operon nosR-nosZ-nosD-nosF-nosY-nosL-nosX
  Site: GTTTGATCCAGCGCAACG at -181 (score 4.8)
  nosR (BBta_6007): Nitrous oxide reductase maturation protein
  nosZ (BBta_6008): Nitrous-oxide reductase (EC 1.7.99.6)
  nosD (BBta_6009): Nitrous oxide reductase maturation protein NosD
  nosF (BBta_6010): Nitrous oxide reductase maturation protein NosF (ATPase)
  nosY (BBta_6011): Nitrous oxide reductase maturation transmembrane protein NosY
  nosL (BBta_6012): Nitrous oxide reductase maturation protein, outer-membrane lipoprotein NosL
  nosX (BBta_6013): Nitrous oxide reductase maturation periplasmic protein NosX
Operon hemN
  Sites: CTTTGAGGAAGCGCAAAG at -160 (score 5.2); CTTTGAGCAGGCTCAAGG at -87 (score 4.6)
  hemN (BBta_6824): Coproporphyrinogen III oxidase, oxygen-independent (EC 1.3.99.22)
Operon PF08984
  Site: GGTTGTGCCGCGACAAAG at -101 (score 4.7)
  PF08984 (BBta_6823): nitric oxide reductase subunit C, cytochrome c
Operon norC-norB-norQ-norD
  Site: CGTTGCGCCCCGACAAAG at -85 (score 4.8)
  norC (BBta_2088): Nitric-oxide reductase subunit C (EC 1.7.99.7)
  norB (BBta_2089): Nitric-oxide reductase subunit B (EC 1.7.99.7)
  norQ (BBta_2090): Nitric oxide reductase activation protein NorQ
  norD (BBta_2091): Nitric oxide reductase activation protein NorD
